Disease: Anemia due to disorders of glutathione metabolism
KEGG disease H00668
Category: Hematologic disease

Anemia due to disorders of glutathione metabolism is a group of red cell disorders caused by inherited abnormality of enzymes of glutathione metabolism. Glucose-6-phosphate dehydrogenase (G6PD) deficiency is the most common enzymatic disorder of red blood cells in humans. It is estimated that about 400 million people are affected by this deficiency. A G6PD-deficient patient lacks the ability to protect red blood cells against oxidative stresses from certain drugs, infections, metabolic conditions, and ingestion of fava beans. GCLC catalyzes the initial and the rate-limiting step of glutathione synthesis. Deficiency of GCLC is extremely rare. GSS deficiency is a more frequent cause of glutathione deficiency.

[Genes]
  G6PD (glucose-6-phosphate dehydrogenase)
  GPX1 (glutathione peroxidase 1)
  GCLC (glutamate-cysteine ligase catalytic subunit)
  GSS (glutathione synthetase)
  GSR (glutathione-disulfide reductase)

[Pathways]
  Glutathione metabolism (hsa00480)
  Ferroptosis (hsa04216)

[Networks]
  Glutathione biosynthesis (nt06026)
  Ferroptosis (nt06525)

[Parent group]
  Congenital nonspherocytic hemolytic anemia

[Subgroups]
  Glucose-6-phosphate dehydrogenase deficiency
  Glutathione peroxidase deficiency
  Gamma-glutamylcysteine synthetase deficiency (GCSD)
  Glutathione synthetase deficiency
  Glutathione reductase deficiency

[Classification]
  Human diseases in ICD-11 classification > 03 Diseases of the blood or blood-forming organs > Anaemias or other erythrocyte disorders > Haemolytic anaemias > Congenital haemolytic anaemia > 3A10  Hereditary haemolytic anaemia
  Pathway-based classification of diseases > Amino acid metabolism > nt06026  Glutathione biosynthesis
  Pathway-based classification of diseases > Cellular process > nt06525  Ferroptosis

[Cross-references]
  ICD-11: 3A10.0
  MeSH: D005955 C564217 C565557 C536835
  OMIM: 300908 614164 230450 231900 618660

[References]
  Hirono A et al. Three cases of hereditary nonspherocytic hemolytic anemia associated with red blood cell glutathione deficiency. Blood 87:2071-4 (1996) PMID:8634459
  Lubos E et al. Glutathione Peroxidase-1 Deficiency Augments Proinflammatory Cytokine-induced Redox Signaling and Human Endothelial Cell Activation. J Biol Chem 286:35407-17 (2011) PMID:21852236 [GPX1]
  Beutler E et al. The molecular basis of a case of gamma-glutamylcysteine synthetase deficiency. Blood 94:2890-4 (1999) PMID:10515893 [GCLC]
  Njalsson R et al. Genotype, enzyme activity, glutathione level, and clinical phenotype in patients with glutathione synthetase deficiency. Hum Genet 116:384-9 (2005) PMID:15717202 [GSS]
  Kamerbeek NM et al. Molecular basis of glutathione reductase deficiency in human blood cells. Blood 109:3560-6 (2007) PMID:17185460 [GSR]
